Relations of Homo sapiens CCN1 in Comparative Toxicogenomics Database, through Pathway Commons
Pathway Commons computed the links between genes from records about chemicals. Many just mean that two genes share a chemical or a treatment in the cited papers.

CCN1 changes the state of AKT1 [PMID 19530242]; MAPK1 [PMID 19530242]; MAPK3 [PMID 19530242].
CCN1 controls expression of CDH2 [PMID 37682722]; CDKN1A [PMID 19530242, 34405320]; CDKN1B; CDKN2A [PMID 34405320]; H2AX [PMID 34405320]; HMGA1 [PMID 34405320]; IL1B; MMP2 [PMID 37682722]; OSM; TNF; VIM [PMID 37682722].
CCN1 has its expression controlled by AS3MT [PMID 37682722]; ATG7 [PMID 34405320]; BECN1 [PMID 34405320]; GPER1 [PMID 19153601]; NAT10 [PMID 35877022]; NOG [PMID 27188386]; NR1I2 [PMID 21127053]; OSM; PPARA [PMID 19710929]; TGFB1 [PMID 30165855]; YAP1 [PMID 24040060, 33251692].
CCN1 has its state changed by AS3MT [PMID 37682722].
CCN1 is affected by (20S)-ginsenoside Rg3 [PMID 31916386]; 17beta-estradiol [PMID 15598610, 19153601, 19167446, 19484750, 20667977, 20826375 and 5 more]; 2,2',4,4'-Tetrabromodiphenyl ether [PMID 19095052]; 2,3,7,8-tetrachlorodibenzodioxine [PMID 15056799, 18495758, 20106945, 21496263, 21632981, 26238291 and 2 more]; 2-(2-amino-3-methoxyphenyl)chromen-4-one [PMID 21055460]; 2-methylcholine [PMID 21179406]; 3,3'-diindolylmethane [PMID 24466240]; 3,4-dichloroaniline [PMID 24172598]; 3-methyladenine [PMID 34405320]; 4,4'-sulfonyldiphenol [PMID 31601247]; 4-(ethoxymethylene)-2-phenyloxazol-5-one [PMID 23999411]; 5-fluorouracil [PMID 17699798, 24737281]; 6alpha-methylprednisolone [PMID 19192274]; Archazolid B [PMID 25218289]; Arsenic Trioxide [PMID 20458559]; Bisphenol B [PMID 34186270]; CH-223191 [PMID 29704546]; Copper [PMID 19747488, 20971185, 24403277, 35027733]; Enterolactone [PMID 19167446]; LY294002 [PMID 21055460]; Lactic Acid [PMID 30851411]; Licochalcone A [PMID 34845814]; Licochalcone B [PMID 33647349]; N(alpha)-methyl-L-tryptophan [PMID 31054353]; N-acetyl-L-cysteine [PMID 21055460].
CCN1 is affected by Phytolaccoside E [PMID 36460195]; S-(1,2-dichlorovinyl)-L-cysteine [PMID 35811015]; S-Adenosyl-L-methionine [PMID 37682722]; Silver [PMID 26014281, 28959546]; Vanadium [PMID 19000753]; acrylamide [PMID 32763439]; afimoxifene [PMID 19153601]; aflatoxin B1 [PMID 20106945, 21632981, 21641981, 22100608, 27153756, 33354967]; all-trans-retinoic acid [PMID 21934132]; ammonium chloride [PMID 34405320]; ampicillin [PMID 21632981]; antimycin A [PMID 33512557]; aristolochic acid A [PMID 33212167]; avobenzone [PMID 31016361]; azathioprine [PMID 19192274]; bazedoxifene [PMID 19914376]; belinostat [PMID 23671600]; benzo[a]pyrene [PMID 19181443, 20106945, 20713471, 21632981, 21871943, 22228805 and 5 more]; benzo[a]pyrene diol epoxide I [PMID 19150397, 26238291]; bexarotene [PMID 17178900]; bisphenol A [PMID 25594700, 29275510, 29718440, 31601247, 33221593, 35192832]; bisphenol F [PMID 34186270]; butan-1-ol [PMID 29432896]; cadmium dichloride [PMID 35027733]; cadmium sulfate [PMID 21783983].
CCN1 is affected by calcitriol [PMID 16002434]; capecitabine [PMID 36183961]; carbamazepine [PMID 24752500, 25979313]; chloroquine [PMID 34405320]; cisplatin [PMID 27392435]; cobalt dichloride [PMID 19320972]; copper(II) chloride [PMID 17211630]; copper(II) sulfate [PMID 19549813]; coumestrol [PMID 19167446]; crocidolite asbestos [PMID 18687144, 25351596]; cycloheximide [PMID 21055460]; cyclosporin A [PMID 19770486, 20106945, 21632981, 22147139, 25562108]; cylindrospermopsin [PMID 24921660]; diclofenac [PMID 19192274, 24752500]; dioxygen [PMID 24236059]; diuron [PMID 24172598]; dorsomorphin [PMID 27188386]; ethanol [PMID 31059573, 34405320]; fenofibrate [PMID 25572481]; folic acid [PMID 37682722]; formaldehyde [PMID 23416264, 23649840]; fulvestrant [PMID 31601247]; genistein [PMID 20884965, 22228119]; geranylgeraniol [PMID 19530242]; hydrogen peroxide [PMID 12414654, 20044591, 32949572].
CCN1 is affected by hydroquinone [PMID 15452088]; indirubin [PMID 15056799]; iron dichloride [PMID 35984750]; ivermectin [PMID 32959892]; jaspamide [PMID 24040060]; ketoconazole [PMID 36621641]; leflunomide [PMID 28988120]; lipopolysaccharide [PMID 28070326, 35811015]; menadione [PMID 12414654]; mercury dibromide [PMID 26272509, 27188386]; methotrexate [PMID 19192274]; methyl methanesulfonate [PMID 23649840, 26011545]; methylmercury chloride [PMID 28001369]; methylparaben [PMID 31745603]; nickel atom [PMID 12540486, 24768652, 25583101]; p-chloromercuribenzoic acid [PMID 27188386]; palbociclib [PMID 22869556]; paracetamol [PMID 11264010, 20363829, 21420995, 29067470, 29246445, 33387578]; paraquat [PMID 12595580, 35182771]; perfluorononanoic acid [PMID 32588087]; perfluorooctane-1-sulfonic acid [PMID 27153767]; perfluorooctanoic acid [PMID 26879310]; phenobarbital [PMID 19084549]; phenylmercury acetate [PMID 26272509, 27188386]; pirinixic acid [PMID 19710929].
CCN1 is affected by piroxicam [PMID 19192274]; potassium dichromate [PMID 23718831]; prednisolone [PMID 19192274]; pterostilbene [PMID 34405320]; quercetin [PMID 21632981]; quinolin-8-ol [PMID 21632981]; rifampicin [PMID 21127053]; silicon dioxide [PMID 25351596, 25895662]; simvastatin [PMID 17428261, 20191585]; sodium arsenite [PMID 18812580, 28589171, 37682722]; sodium aurothiomalate [PMID 19192274]; sodium dodecyl sulfate [PMID 31734321]; succimer [PMID 26378955]; temozolomide [PMID 31758290]; tert-butyl hydroperoxide [PMID 12414654, 15336504]; thapsigargin [PMID 29453283]; thimerosal [PMID 16870260]; torcetrapib [PMID 19164467, 23228038]; trichostatin A [PMID 26705709]; troglitazone [PMID 19140230, 25572481]; tunicamycin [PMID 36586010]; urethane [PMID 28818685]; valproic acid [PMID 17292431, 23179753, 24383497, 24896083, 25979313, 26272509 and 3 more]; verteporfin [PMID 29725256]; zinc dichloride [PMID 35027733].
CCN1 is affected by zoledronic acid [PMID 19530242].
CCN1 is in a complex with IGF2BP2.